A lipid-related gene of Danio rerio (LIPID MAPS Proteome Database).

GO function: glycerophosphodiester phosphodiesterase activity (IEA)
GO process: glycerol metabolic process (IEA); lipid metabolic process (IEA)
Domains: Glycerophosphoryl diester phosphodiesterase; PLC-like phosphodiesterase, TIM beta/alpha-barrel domain

Name of this entry: gdpd1, glycerophosphodiester phosphodiesterase domain containing 1 (Danio rerio).